SCP2 (Homo sapiens): relations recorded in HumanCyc
The pairs below are inferred automatically from reactions and complexes. Any citations are for those, not for the pair itself.

SCP2 catalyses a step that follows the step catalysed by AANAT [PMID 10706581, 10722724, 13084583]; ABHD5 [PMID 10706581]; ACAT1 [PMID 676035, 10706581, 17371050]; ACAT2 [PMID 1703300, 10706581, 11108725, 15733928]; ACOT1 [PMID 10706581, 16940157]; ACOT12 [PMID 10706581]; ACOT2 [PMID 1703300, 9153233, 10092594, 10578051, 10706581, 10817395 and 6 more]; ACOT4 [PMID 1703300, 8656081, 9153233, 9245689, 10092594, 10578051 and 13 more]; ACOT7 [PMID 9153233, 10092594, 10578051, 10706581, 10817395, 10944470 and 5 more]; ACOT8 [PMID 1121274, 1703300, 3746130, 6378901, 8656081, 9153233 and 18 more]; ACOT9 [PMID 10706581]; AGPAT1 [PMID 838734, 10706581]; AGPAT2 [PMID 10706581]; AGPAT3 [PMID 10706581]; AGPAT4 [PMID 10706581]; AGPAT5 [PMID 10706581]; ALAS1 [PMID 2095458, 2263504, 10706581]; ALAS2 [PMID 2095458, 2263504, 10706581]; AWAT1 [PMID 10706581]; AWAT2 [PMID 10706581]; BAAT [PMID 1703300, 8034703, 8656081, 9153233, 9245689, 10092594 and 14 more]; CERS1 [PMID 9872981, 10706581]; CERS2 [PMID 10706581, 18165233, 20110363]; CERS3 [PMID 10706581, 22038835]; CERS4 [PMID 10706581, 12912983].
SCP2 catalyses a step that follows the step catalysed by CERS5 [PMID 10706581, 16100120]; CERS6 [PMID 10706581, 15823095, 25295788]; CHAT [PMID 10706581]; CLYBL [PMID 10706581, 24334609]; COASY [PMID 10706581, 11923312]; CPT1A [PMID 10706581, 29425493]; CPT1B [PMID 9344464, 10706581]; CPT1C [PMID 10706581]; CPT2 [PMID 1528846, 10706581]; CRAT [PMID 1703300, 2351134, 3759988, 7654220, 7829107, 8656081 and 9 more]; CROT [PMID 2005, 1703300, 7829107, 8656081, 9245689, 10486279 and 8 more]; DGAT1 [PMID 10706581]; DGAT2 [PMID 10706581]; DLAT [PMID 2198287, 10706581]; ELOVL1 [PMID 10706581, 23689133]; ELOVL2 [PMID 10706581, 12371743]; ELOVL4 [PMID 10706581, 18329855]; ELOVL5 [PMID 10706581, 10970790]; ELOVL6 [PMID 10706581, 11567032]; ELOVL7 [PMID 10706581, 21959040]; FAR1 [PMID 10706581, 15220348]; FAR2 [PMID 10706581]; FASN [PMID 7567999, 10706581, 11330072]; GCAT [PMID 2263504, 10706581, 10712613]; GLYAT [PMID 657530, 3707752, 10079066, 10706581, 10903396, 11406611].
SCP2 catalyses a step that follows the step catalysed by GLYATL1 [PMID 10706581]; GLYATL2 [PMID 10706581]; GNPAT [PMID 1703300, 8186247, 8656081, 9245689, 9459311, 9536089 and 6 more]; GNPNAT1 [PMID 10706581]; GPAM [PMID 10706581]; GPAT2 [PMID 10706581]; GPAT3 [PMID 10706581]; GPAT4 [PMID 10706581]; HGSNAT [PMID 10706581]; HIBCH [PMID 10706581, 13457352]; HMGCR [PMID 10698924, 10706581]; HMGCS1 [PMID 7913309, 10706581]; HMGCS2 [PMID 7893153, 10706581]; KAT2A [PMID 10706581, 29211711]; LCLAT1 [PMID 10706581]; LPCAT1 [PMID 10706581]; LPCAT2 [PMID 10706581]; LPCAT3 [PMID 10706581]; LPCAT4 [PMID 10706581]; LRAT [PMID 10706581]; MBOAT1 [PMID 10706581]; MBOAT2 [PMID 10706581]; MBOAT7 [PMID 10706581]; MOGAT1 [PMID 10706581]; MOGAT2 [PMID 10706581].
SCP2 catalyses a step that follows the step catalysed by MOGAT3 [PMID 10706581]; NAA20 [PMID 10706581, 18570629]; NAA25 [PMID 10706581, 18570629]; NAGS [PMID 7126172, 8898873, 10706581, 12459178, 12594532]; NAT1 [PMID 10706581]; NAT2 [PMID 10706581]; NAT8 [PMID 10706581]; NMT1 [PMID 10706581]; NMT2 [PMID 10706581]; OXCT1 [PMID 10706581]; OXCT2 [PMID 10706581]; SAT1 [PMID 7873553, 10706581]; SAT2 [PMID 10706581]; SOAT1 [PMID 9020103, 9857049, 10706581]; SOAT2 [PMID 9756920, 10706581]; SPTLC1 [PMID 9363775, 10706581]; SPTLC2 [PMID 9363775, 10706581]; SPTLC3 [PMID 9363775, 10706581]; SPTSSA [PMID 9363775, 10706581].
SCP2 catalyses a step that precedes the step catalysed by AANAT [PMID 10706581, 10722724, 13084583]; ACACA [PMID 10706581, 20952656]; ACACB [PMID 10706581, 20952656]; ACAT1 [PMID 676035, 10706581, 17371050]; ACAT2 [PMID 10706581, 15733928]; ACOT12 [PMID 10706581]; ACOT7 [PMID 9153233, 10092594, 10578051, 10706581, 10817395, 10944470 and 5 more]; ACOT8 [PMID 1121274, 1703300, 3746130, 6378901, 8656081, 9153233 and 14 more]; ACOT9 [PMID 10706581]; CHAT [PMID 10706581]; CLYBL [PMID 10706581, 24334609]; CRAT [PMID 1703300, 2351134, 3759988, 7654220, 7829107, 8656081 and 9 more]; DLAT [PMID 2198287, 10706581]; GCAT [PMID 10706581, 10712613]; GNPNAT1 [PMID 10706581]; HGSNAT [PMID 10706581]; HMGCS1 [PMID 7913309, 10706581]; HMGCS2 [PMID 7893153, 10706581]; LPCAT1 [PMID 10706581]; LPCAT2 [PMID 10706581]; LRAT [PMID 10706581]; NAA20 [PMID 10706581, 18570629]; NAA25 [PMID 10706581, 18570629]; NAGS [PMID 7126172, 8898873, 10706581, 12459178, 12594532]; NAT1 [PMID 10706581].
SCP2 catalyses a step that precedes the step catalysed by NAT2 [PMID 10706581]; NAT8 [PMID 10706581]; SAT1 [PMID 7873553, 10706581]; SAT2 [PMID 10706581]; SLC33A1 [PMID 10706581].